MNXR155267: CDP-choline: diacylglycerol choline phosphotransferase (18:1(9Z)/20:5(5Z,8Z,11Z,14Z,17Z))

Reaction: 1,2-Diacyl-sn-glycerol(18:1(9Z)/20:5(5Z,8Z,11Z,14Z,17Z)) + CDP-choline = Phosphatidylcholine(18:1(9Z)/20:5(5Z,8Z,11Z,14Z,17Z)) + CMP
Not balanced or not checked.
Compounds:
- 1,2-Diacyl-sn-glycerol(18:1(9Z)/20:5(5Z,8Z,11Z,14Z,17Z)) (MNXM1091549; biggM:12dgr1819Z205n3)
- CDP-choline (MNXM1103046; chebi:58779), C14H25N4O11P2, charge -1, SMILES C[N+](C)(C)CCOP(=O)([O-])OP(=O)([O-])OC[C@H]1O[C@@H](N2C=CC(N)=NC2=O)[C@H](O)[C@@H]1O
- Phosphatidylcholine(18:1(9Z)/20:5(5Z,8Z,11Z,14Z,17Z)) (MNXM1093773; biggM:pc1819Z205n3)
- CMP (MNXM1103302; chebi:60377), C9H12N3O8P, charge -2, SMILES NC1=NC(=O)N([C@@H]2O[C@H](COP(=O)([O-])[O-])[C@@H](O)[C@H]2O)C=C1

The same reaction in each source database:
- BiGG CHOPT_OLE_EPA_c (CDP-choline: diacylglycerol choline phosphotransferase (18:1(9Z)/20:5(5Z,8Z,11Z,14Z,17Z))): CMP C9H12N3O8P + H+ + Phosphatidylcholine(18:1(9Z)/20:5(5Z,8Z,11Z,14Z,17Z)) = CDPcholine C14H25N4O11P2 + 1,2-Diacyl-sn-glycerol(18:1(9Z)/20:5(5Z,8Z,11Z,14Z,17Z))
